Tryptophan metabolism in Homo sapiens (Human)

Class: Amino-acid metabolism

Member: Glutaryl-CoA dehydrogenase, mitochondrial, gene GCDH, UniProt Q92947, EC 1.3.8.6
  glutaryl-CoA + oxidized [electron-transfer flavoprotein] + 2 H(+) = (2E)-butenoyl-CoA + reduced [electron-transfer flavoprotein] + CO2 [RHEA:13389] PMID:8541831
  Cofactors: FAD
  Regulation: Strongly inhibited by MCPA-CoA, a metabolite of hypoglycin which is present in unripened fruit of the ackee tree.
  Location: Mitochondrion matrix
  Function: Catalyzes the oxidative decarboxylation of glutaryl-CoA to crotonyl-CoA and CO(2) in the degradative pathway of L-lysine, L-hydroxylysine, and L-tryptophan metabolism. It uses electron transfer flavoprotein as its electron acceptor. Isoform Short is inactive.
